Lycopene biosynthesis pathway (heterologous reactions are marked in blue)
NIHBA: a network interdiction approach for metabolic engineering design. Shouyong Jiang, et al. Bioinformatics. 2020 Jun;36(11):3482-3492. PMC7267835, F5

Lycopene biosynthesis pathway (heterologous reactions are marked in blue). Abbreviations of reactions are as follows: PDH, pyruvate dehydrogenase; PFL, pyruvate formate lyase; PPC, phosphoenolpyruvate carboxylase; GLUDy, glutamate dehydrogenase. (Color version of this figure is available at Bioinformatics online.)
